# Glycerol Metabolism III (sn-Glycero-3-Phosphoethanolamine) (SMP0000933, PW000916)

Organism: Escherichia coli
Category: Metabolite Pathway / Metabolic

## Description
Glycerol metabolism starts with glycerol is introduced into the cytoplasm through a glycerol channel GlpF Glycerol is then phosphorylated through an ATP mediated glycerol kinase resulting in a Glycerol 3-phosphate. This compound can also be obtained through sn-glycero-3-phosphethanolamine reacting with water through a glycerophosphoryl diester phosphodiesterase producing a benzyl alcohol, a hydrogen ion and a glycerol 3-phosphate or the campound can be introduced into the cytoplasm through a glycerol-3-phosphate:phosphate antiporter. Glycerol 3-phosphate is then metabolized into a dihydroxyacetone phosphate in both aerobic or anaerobic conditions. In anaerobic conditions the metabolism is done through the reaction of glycerol 3-phosphate with a menaquinone mediated by a glycerol-3-phosphate dehydrogenase protein complex. In aerobic conditions, the metabolism is done through the reaction of glycerol 3-phosphate with ubiquinone mediated by a glycerol-3-phosphate dehydrogenase [NAD(P]+]. Dihydroxyacetone phosphate is then introduced into the fructose metabolism by turning a dihydroxyacetone into an isomer through a triosephosphate isomerase resulting in a D-glyceraldehyde 3-phosphate which in turn reacts with a phosphate through a NAD dependent Glyceraldehyde 3-phosphate dehydrogenase resulting in a glyceric acid 1,3-biphosphate. This compound is desphosphorylated by a phosphoglycerate kinase resulting in a 3-phosphoglyceric acid.This compound in turn can either react with a 2,3-bisphosphoglycerate-independent phosphoglycerate mutase or a 2,3-bisphosphoglycerate-independent phosphoglycerate mutase resulting in a 2-phospho-D-glyceric acid. This compound interacts with an enolase resulting in a phosphoenolpyruvic acid and water. Phosphoenolpyruvic acid can react either through a AMP driven phosphoenoylpyruvate synthase or a ADP driven pyruvate kinase protein complex resulting in a pyruvic acid. Pyruvic acid reacts with CoA through a NAD driven pyruvate dehydrogenase complex resulting in a carbon dioxide and a Acetyl-CoA which gets incorporated into the TCA cycle pathway.

## Reactions
1. Transport: Glycerol [Periplasmic Space] => Glycerol [Cytosol]; transporter: glycerol channel GlpF (glpF)
2. Glycerol + Adenosine triphosphate => Adenosine diphosphate + Hydrogen Ion + Glycerol 3-phosphate; catalyst: glycerol kinase (glpK); EC 2.7.1.30
3. Transport: Phosphate [Cytosol] + Glycerol 3-phosphate [Periplasmic Space] => Phosphate [Periplasmic Space] + Glycerol 3-phosphate [Cytosol]; transporter: Glycerol-3-phosphate transporter (glpT)
4. Glycerol 3-phosphate + Ubiquinone-1 => Dihydroxyacetone phosphate + Ubiquinol-1; catalyst: glycerol-3-phosphate dehydrogenase (aerobic) (gpsA); EC 1.1.1.94
5. menaquinone-8 + Glycerol 3-phosphate => Dihydroxyacetone phosphate + Menaquinol 8; catalyst: glycerol-3-phosphate dehydrogenase (anaerobic) (glpA, glpB, glpC); EC 1.1.5.3
6. Water + sn-glycero-3-phosphoethanolamine => Benzyl alcohol + Hydrogen Ion + Glycerol 3-phosphate; catalyst: glycerophosphoryl diester phosphodiesterase, periplasmic (glpQ), Glycerophosphoryl diester phosphodiesterase_ (ugpQ)
7. β-D-Glucose [Periplasmic Space] + HPr - phosphorylated [Cytosol] => β-D-Glucose 6-phosphate [Cytosol] + HPr [Cytosol]; catalyst: glucose PTS permease (ptsG, crr) in Inner Membrane; EC 2.7.1.69
8. β-D-Glucose 6-phosphate => Fructose 6-phosphate; catalyst: phosphoglucose isomerase (pgi); EC 5.3.1.9
9. Fructose 6-phosphate + Phosphate => Water + Fructose 1,6-bisphosphate; catalyst: fructose-1,6-bisphosphatase (yggF), fructose 1,6-bisphosphatase 2 (glpX), Fructose-1,6-bisphosphatase 1 (fbp), Phosphatase ybhA (ybhA); EC 3.1.3.11
10. Fructose 1,6-bisphosphate <=> Dihydroxyacetone phosphate + D-Glyceraldehyde 3-phosphate; catalyst: fructose bisphosphate aldolase (fbaA, fbaB); EC 4.1.2.13
11. D-Glyceraldehyde 3-phosphate <=> Dihydroxyacetone phosphate; catalyst: triosephosphate isomerase (tpiA); EC 5.3.1.1
12. D-Glyceraldehyde 3-phosphate + NAD + Phosphate => NADH + Hydrogen Ion + Glyceric acid 1,3-biphosphate; catalyst: Glyceraldehyde 3-phosphate dehydrogenase (gapA); EC 1.2.1.12
13. Adenosine diphosphate + Glyceric acid 1,3-biphosphate => 3-Phosphoglyceric acid + Adenosine triphosphate; catalyst: Phosphoglycerate kinase (pgk); EC 2.7.2.3
14. 3-Phosphoglyceric acid => 2-Phospho-D-glyceric acid; catalyst: phosphoglycerate mutase (gpmA)
15. 2-Phospho-D-glyceric acid => Water + Phosphoenolpyruvic acid; catalyst: enolase (eno); EC 4.2.1.11
16. 2 Hydrogen Ion + Adenosine monophosphate + Phosphoenolpyruvic acid + Phosphate => Water + Pyruvic acid + Adenosine triphosphate; catalyst: phosphoenolpyruvate synthetase (ppsA); EC 2.7.9.2
17. Coenzyme A + Pyruvic acid + NAD => NADH + Carbon dioxide + Acetyl-CoA; catalyst: Pyruvate dehydrogenase complex; EC 1.2.4.1
18. Adenosine diphosphate + Hydrogen Ion + Phosphoenolpyruvic acid => Pyruvic acid + Adenosine triphosphate; catalyst: pyruvate kinase (pykA, pykF); EC 2.7.1.40
19. 3-Phosphoglyceric acid => 2-Phospho-D-glyceric acid; catalyst: 2,3-bisphosphoglycerate-independent phosphoglycerate mutase (gpmM)
20. Fructose 6-phosphate + Adenosine triphosphate => Adenosine diphosphate + Hydrogen Ion + Fructose 1,6-bisphosphate; catalyst: 6-phosphofructokinase-1 (pfkB, pfkA)

## Linked pathways
TCA Cycle (SMP0000802) via Acetyl-CoA

## Proteins
Anaerobic glycerol-3-phosphate dehydrogenase subunit B (glpB, P13033); Glucose-specific phosphotransferase enzyme IIA component (crr, P69783); Pyruvate kinase I (pykF, P0AD61); PTS system glucose-specific EIICB component (ptsG, P69786); Glyceraldehyde-3-phosphate dehydrogenase A (gapA, P0A9B2); Anaerobic glycerol-3-phosphate dehydrogenase subunit C (glpC, P0A996); Fructose-1,6-bisphosphatase class 1 (fbp, P0A993); Fructose-bisphosphate aldolase class 1 (fbaB, P0A991); Fructose-1,6-bisphosphatase class 2 (glpX, P0A9C9); Anaerobic glycerol-3-phosphate dehydrogenase subunit A (glpA, P0A9C0); Glycerol-3-phosphate dehydrogenase [NAD(P)+] (gpsA, P0A6S7); Uncharacterized protein yggF (yggF, P21437); Enolase (eno, P0A6P9); Glycerol uptake facilitator protein (glpF, P0AER0); Glucose-6-phosphate isomerase (pgi, P0A6T1); Phosphocarrier protein HPr (ptsH, P0AA04); Pyruvate kinase II (pykA, P21599); Fructose-bisphosphate aldolase class 2 (fbaA, P0AB71); Phosphoglycerate kinase (pgk, P0A799); Triosephosphate isomerase (tpiA, P0A858); Glycerophosphoryl diester phosphodiesterase (glpQ, P09394); 2,3-bisphosphoglycerate-dependent phosphoglycerate mutase (gpmA, P62707); 2,3-bisphosphoglycerate-independent phosphoglycerate mutase (gpmM, P37689); 6-phosphofructokinase II (pfkB, P06999); 6-phosphofructokinase I (pfkA, P0A796); Glycerol kinase (glpK, P0A6F3); Glycerol-3-phosphate transporter (glpT, P08194); Phosphatase ybhA (ybhA, P21829); Phosphoenolpyruvate synthase (ppsA, P23538); Glycerophosphoryl diester phosphodiesterase_ (ugpQ, P10908)

## Metabolites
2-Phospho-D-glyceric acid; 3-Phosphoglyceric acid; Acetyl-CoA; Adenosine diphosphate; Adenosine monophosphate; Adenosine triphosphate; Benzyl alcohol; Carbon dioxide; Coenzyme A; D-Glyceraldehyde 3-phosphate; Dihydroxyacetone phosphate; Fructose 1,6-bisphosphate; Fructose 6-phosphate; Glyceric acid 1,3-biphosphate; Glycerol; Glycerol 3-phosphate; Hydrogen Ion; Menaquinol 8; NAD; NADH; Phosphate; Phosphoenolpyruvic acid; Pyruvic acid; Ubiquinol-1; Ubiquinone-1; Water; menaquinone-8; sn-glycero-3-phosphoethanolamine; β-D-Glucose; β-D-Glucose 6-phosphate

## References
PMID 3522583, PMID 8436953, PMID 9162046, PMID 3286606, PMID 12893936, PMID 340460, PMID 1851953, PMID 14511906, PMID 2549364, PMID 1593646, PMID 10986273, PMID 1400248, PMID 8346018, PMID 6327623, PMID 2843822, PMID 7610040, PMID 9278503, PMID 16738553